malate-α-ketoglutarate carrier (Mitochondrial dicarboxylate transporter, DIC1, UniProt Q06143)

Organism: Saccharomyces cerevisiae S288C

Function
Mitochondrial dicarboxylic transporter catalyzing the exchange of dicarboxylic acids like malate and succinate for inorganic phosphate. Required for growth on ethanol and acetate.

Transport
L-Malic acid: Cytosol => Mitochondrial Matrix; transporter in Mitochondrial Inner Membrane